Organism: Gibberella zeae (strain ATCC MYA-4620 / CBS 123657 / FGSC 9075 / NRRL 31084 / PH-1) (Wheat head blight fungus) (Fusarium graminearum)

Member: tRNA wybutosine-synthesizing protein 4, gene PPM2, UniProt Q4IER0, EC 2.1.1.290, 2.3.1.231
  7-[(3S)-3-amino-3-carboxypropyl]wyosine(37) in tRNA(Phe) + S-adenosyl-L-methionine = 7-[(3S)-(3-amino-3-methoxycarbonyl)propyl]wyosine(37) in tRNA(Phe) + S-adenosyl-L-homocysteine [RHEA:36903]
  7-[(3S)-(3-amino-3-methoxycarbonyl)propyl]wyosine(37) in tRNA(Phe) + S-adenosyl-L-methionine + CO2 = wybutosine(37) in tRNA(Phe) + S-adenosyl-L-homocysteine + 2 H(+) [RHEA:37119]
  Location: Cytoplasm
  Function: S-adenosyl-L-methionine-dependent methyltransferase that acts as a component of the wybutosine biosynthesis pathway. Wybutosine is a hyper modified guanosine with a tricyclic base found at the 3'-position adjacent to the anticodon of eukaryotic phenylalanine tRNA. Catalyzes the final 2 independent reactions, methylation of the alpha-carboxy group of wybutosine-72 to form wybutosine-58, and methoxycarbonylation of alpha-amino group of wybutosine-58 through the fixation of CO(2) to complete wybutosine.

Pathway: wybutosine-tRNA(Phe) biosynthesis (trna modification) in Gibberella zeae (strain ATCC MYA-4620 / CBS 123657 / FGSC 9075 / NRRL 31084 / PH-1) (Wheat head blight fungus) (Fusarium graminearum).
